Organism: Homo sapiens

Subunits:
Transforming growth factor beta-1 (TGFB1, UniProt P01137). Multifunctional protein that controls proliferation, differentiation and other functions in many cell types. Many cells synthesize TGFB1 and have specific receptors for it. It positively and negatively regulates many other growth factors. It plays an important role in bone remodeling as it is a potent stimulator of osteoblastic bone formation, causing chemotaxis, proliferation and differentiation in committed osteoblasts. Can promote either T-helper 17 cells (Th17) or regulatory T-cells (Treg) lineage differentiation in a concentration-dependent manner. At high concentrations, leads to FOXP3-mediated suppression of RORC and down-regulation of IL-17 expression, favoring Treg cell development. At low concentrations in concert with IL-6 and IL-21, leads to expression of the IL-17 and IL-23 receptors, favoring differentiation to Th17 cells.
TGF-beta receptor type-1 (TGFBR1, UniProt P36897), EC 2.7.11.30. On ligand binding, forms a receptor complex consisting of two type II and two type I transmembrane serine/threonine kinases. Type II receptors phosphorylate and activate type I receptors which autophosphorylate, then bind and activate SMAD transcriptional regulators. Receptor for TGF-beta
TGF-beta receptor type-2 (TGFBR2, UniProt P37173), EC 2.7.11.30. On ligand binding, forms a receptor complex consisting of two type II and two type I transmembrane serine/threonine kinases. Type II receptors phosphorylate and activate type I receptors which autophosphorylate, then bind and activate SMAD transcriptional regulators. Receptor for TGF-beta

Enzyme or complex: TGF-beta receptor II-TGF-beta receptor I-TGF-beta1 complex